Pathway figure: Two step cysteine biosynthesis pathway
Paper: Reconstruction of cysteine biosynthesis using engineered cysteine-free enzymes. Kosuke Fujishima, et al. Sci Rep. 2018;8:1776. PMC5788988, F1

Caption: Two step cysteine biosynthesis pathway. The first step of cysteine synthesis is catalyzed by serine acetyltransferase, produced by the gene cysE. Serine acetyltransferase converts serine into O-acetylserine. From this step, O-acetylserine sulfhydrylase, produced by gene cysK, converts the intermediate into cysteine. O-acetylserine sulfhydrylase function can also be provided by the homologous cysM gene. Thus, cysteine production in bacteria requires either cysE and cysK or cysE and cysM. In addition, genes similar to cysE, cysK, and cysM can be found within certain archaeal genomes.
